Dicyanocobinamide salvage pathway in Methanosarcina mazei (strain ATCC BAA-159 / DSM 3647 / Goe1 / Go1 / JCM 11833 / OCM 88) (Methanosarcina frisia)

Class: Cofactor biosynthesis

Member: Adenosylcobinamide amidohydrolase, gene cbiZ (MM_0173), UniProt Q8Q0G3, EC 3.5.1.90
  adenosylcob(III)inamide + H2O = (R)-1-aminopropan-2-ol + adenosylcob(III)yrate [RHEA:23504]
  Function: Converts adenosylcobinamide (AdoCbi) to adenosylcobyric acid (AdoCby), an intermediate of the de novo coenzyme B12 biosynthetic route.
